Pathway figure: Low ROS levels activate cell cycle inhibitory regulatory factors such as FoxO and SIRT1, keeping HSCs in a quiescent state, maintaining stemness, and preventing DNA damage
Paper: Regulating Ferroptosis in Leukemic Stem Cells: From Stemness Preservation to Targeted Differentiation Strategies. Zexin Wang, et al. Stem Cell Rev Rep. 2025 Nov 1;22(1). PMC12795970, F2

Caption: Low ROS levels activate cell cycle inhibitory regulatory factors such as FoxO and SIRT1, keeping HSCs in a quiescent state, maintaining stemness, and preventing DNA damage.Moderate ROS (beneficial effects) activates cell survival and proliferation signals. The NF-κB pathway promotes anti-apoptosis (e.g., BCL − 2, IL − 6, etc.), and the MAPK pathway promotes cell proliferation (Ras - Raf - MEK - ERK). This enables LSCs to adapt to oxidative stress and enhance their proliferative capacity.Excessively high ROS levels cause cellular DNA damage, leading to cell senescence and apoptosis (programmed cell death). Balancing is required through the antioxidant system.Antioxidant responses of LSCs (core defense mechanisms).LSCs reduce ROS and avoid damage by activating the antioxidant system: The Nrf2 signaling pathway promotes the expression of antioxidant genes (HO − 1, NQO1). The GSH/Trx (glutathione/thioredoxin) system scavenges free radicals to maintain redox balance. Catalase decomposes hydrogen peroxide to reduce the ROS level.Feedback regulation of moderate ROS: After a moderate increase in ROS, a positive feedback loop can be formed: promoting drug resistance and reducing chemotherapy - induced ROS damage. This further enhances the adaptability of LSCs, enabling them to continuously expand and evade immune surveillance. Abbreviation: ROS, Reactive oxygen species; HSC, Hematopoietic stem cell; LSC, Leukemia stem cell; FoxO, Forkhead box protein O; SIRT1, Silent Information Regulator 2 Related Enzyme 1;HO – 1, Heme Oxygenase-1; NQO1, NAD (P) H: quinone oxidoreductase 1; MAPK, Mitogen-activated protein kinase; BCL − 2, B-cell lymphoma 2;IL – 6,; Nrf2, Nuclear factor erythroid 2-related factor 2; GSH/Trx, glutathione/thioredoxin; NF-κB, nuclear factor-Κb
